Organism: Homo sapiens
Source: DisGeNet, disease

Members (6):
- DTX1, GDNF, HES1, HEY1, IDH1, IDH2

Category: Childhood Oligodendroglioma